Organism: Homo sapiens
Category: Drug Action

Compounds and other labels in the diagram
Zeaxanthin

Pathway: Zeaxanthin Drug Metabolism Action Pathway (SMP0144613, PW146281)